Ortholog: mannosyl-glycoprotein endo-beta-N-acetylglucosaminidase
KEGG ortholog K01227
Symbol: ENGASE
EC: 3.2.1.96

Pathways
  Other glycan degradation (map00511)

Functional classification
  Enzymes > 3. Hydrolases > 3.2  Glycosylases > 3.2.1  Glycosidases, i.e. enzymes that hydrolyse O- and S-glycosyl compounds > 3.2.1.96  mannosyl-glycoprotein endo-beta-N-acetylglucosaminidase

Genes in model organisms
  Homo sapiens (human): ENGASE
  Mus musculus (house mouse): Engase
  Drosophila melanogaster (fruit fly): ENGase
  Caenorhabditis elegans (nematode): eng-1
  Arabidopsis thaliana (thale cress): ENGase85B, ENGase85A
  Rattus norvegicus (rat): Engase
  Danio rerio (zebrafish): engase
  Oryza sativa japonica (Japanese rice): 4338487

Cross-references
  GO: 0033925
  CAZy: GH85

References
  Suzuki T et al. Endo-beta-N-acetylglucosaminidase, an enzyme involved in processing of free oligosaccharides in the cytosol. Proc Natl Acad Sci U S A 99:9691-6 (2002) doi:10.1073/pnas.152333599
